Class: enzyme

Members:
- doublecortin like kinase 1: DCLK1 (doublecortin like kinase 1)
- doublecortin like kinase 2: DCLK2 (doublecortin like kinase 2)
- doublecortin like kinase 3: DCLK3 (doublecortin like kinase 3)

Target family: DCAMKL family